Relations of Homo sapiens AR in PhosphoSitePlus, through Pathway Commons

AR has its phosphorylation controlled by AKT1 [PMID 11156376, 11404460, 14555644, 14645548, 17470458, 18332867 and 11 more]; AURKA [PMID 20713353]; CDK1 [PMID 7565807, 11396978, 12015328, 15239671, 15684382, 17043241 and 31 more]; CDK11B [PMID 11396978, 12015328, 15684382, 17325038, 17698582, 23321516 and 7 more]; CDK2 [PMID 7565807, 12015328, 15239671, 15684382, 17325038, 20363803 and 10 more]; CDK5 [PMID 7565807, 11396978, 12015328, 15684382, 17043241, 17325038 and 26 more]; CDK7 [PMID 15239671, 18511414, 21157430, 22275373, 23321516, 24719451 and 7 more]; CDK9 [PMID 7565807, 12015328, 15684382, 17043241, 17325038, 20980437 and 18 more]; FER [PMID 17045208, 23906537]; MAPK1 [PMID 15239671, 18511414, 21157430, 22275373, 23321516, 24719451 and 7 more]; MAPK14 [PMID 7565807, 12015328, 15239671, 15684382, 16282370, 20068182 and 5 more]; MAPK3 [PMID 7565807, 12015328, 15239671, 15684382, 16282370, 18511414 and 14 more]; MAPK8 [PMID 7565807, 12015328, 15239671, 15684382, 16282370, 20068182 and 5 more]; MTOR [PMID 7565807, 12015328, 15239671, 15684382, 17325038, 20363803 and 10 more]; PAK6 [PMID 14573606, 18511414, 23132866, 27902483]; PIM1 [PMID 11156376, 11404460, 14555644, 17470458, 18332867, 21601007 and 11 more]; PRKCA [PMID 18511414, 23132866, 27902483]; SRC [PMID 17045208, 20383201, 28055971, 31819114]; TNK2 [PMID 17045208, 17494760, 20383201, 20623637, 25950519, 28055971 and 2 more].